RHEA:11744: thiamine-triphosphatase

Enzyme classification: EC 3.6.1.28, thiamine-triphosphatase
Equation: thiamine triphosphate + H2O = thiamine diphosphate + phosphate + H(+)
Left side:
- thiamine triphosphate [thiamine(1+) triphosphate(4−)]: CHEBI:58938; formula C12H16N4O10P3S, charge -3; SMILES Cc1ncc(C[n+]2csc(CCOP(=O)([O-])OP(=O)([O-])OP(=O)([O-])[O-])c2C)c(N)n1
- H2O [water]: CHEBI:15377; formula H2O, charge 0; SMILES O
Right side:
- thiamine diphosphate [thiamine(1+) diphosphate(3−)]: CHEBI:58937; formula C12H16N4O7P2S, charge -2; SMILES Cc1ncc(C[n+]2csc(CCOP(=O)([O-])OP(=O)([O-])[O-])c2C)c(N)n1
- phosphate [hydrogenphosphate]: CHEBI:43474; formula HO4P, charge -2; SMILES O=P([O-])([O-])O
- H(+) [hydron]: CHEBI:15378; formula H, charge 1; SMILES [H+]
Reaction SMILES (left to right): CC1=NC(N)=C(C[N+]2=CSC(CCOP(=O)([O-])OP(=O)([O-])OP(=O)([O-])[O-])=C2C)C=N1.[H]O[H]>>CC1=NC(N)=C(C[N+]2=CSC(CCOP(=O)([O-])OP(=O)([O-])[O-])=C2C)C=N1.O=P([O-])([O-])O.[H+]
Status: approved, chemically balanced.
Gene Ontology function: GO:0050333 thiamine triphosphate phosphatase activity
Cross-references: Reactome R-HSA-965067.2; MetaCyc THIAMIN-TRIPHOSPHATASE-RXN; KEGG R00618

Enzymes curated in Swiss-Prot (5 proteins, 5 organisms):
- Homo sapiens (Human): THTPA, Thiamine-triphosphatase (Q9BU02; experimental; PMID:23707715)
- Mus musculus (Mouse): Thtpa, Thiamine-triphosphatase (Q8JZL3; experimental; PMID:18276586)
- Bos taurus (Bovine): THTPA, Thiamine-triphosphatase (Q8MKF1)
- Macaca fascicularis (Crab-eating macaque) (Cynomolgus monkey): THTPA, Thiamine-triphosphatase (Q9BGW0)
- Rattus norvegicus (Rat): Thtpa, Thiamine-triphosphatase (Q8CGV7)

Literature: PMID:18276586, PMID:23707715
